Schematic showing that when a cell membrane is injured the arachidonic acid pathway is activated to initiate the local inflammatory response through the production of prostaglandins, thromboxanes, and leukotrienes
Natural anti-inflammatory agents for pain relief. Joseph C. Maroon, et al. Surg Neurol Int. 2010;1:80. PMC3011108, Figure 1

Schematic showing that when a cell membrane is injured the arachidonic acid pathway is activated to initiate the local inflammatory response through the production of prostaglandins, thromboxanes, and leukotrienes. Their activation requires the enzymes COX and LOX. The NSAIDs can block COX action and thereby prevent the formation of the COX-derived inflammatory mediators. 5-HPETE = 5-hydroperoxyeicosatetraenoic acid; LTC4 = leukotriene C4; PGE2 = prostaglandin E2; PGF2 = prostaglandin F2; PGI2 = prostacyclin; TXA2 = thromboxane.

Text mining of the figure suggests these Homo sapiens genes: PGF, LOX
